Organism: Homo sapiens
Source: Phospho.ELM

Substrates and sites (1):
- RHO (rhodopsin): S334 GKNPLGDDEASATVSKTETSQ; S338 LGDDEASATVSKTETSQVAPA; S343 ASATVSKTETSQVAPA; PMID 8617805

Kinase or kinase group: GRK-1
